PdxW2 regulon
Pseudomonas fluorescens Pf-5, RegPrecise 3

Biological process: Pyridoxine biosynthesis
Effector: Pyridoxal-5-phosphate
Regulator family: GntR/MocR
Regulator locus tag: PFL_6148
Regulog: PdxW2 - Pseudomonadaceae
Regulator type: Transcription factor
Size: 3 genes in 1 operons
Method: comparative genomics reconstruction; positions are relative to the first gene's start codon

Regulated operons:
Operon pdxO2-COG456 (RimI), PF00583-COG1670 (RimL), PF00583
  Site: ATTGGACCC-(15)-GATGGCTCT-(5)-CGAACCATT at -88 (score 12.8)
  pdxO2 (PFL_6149): Pyridoxamine 5'-phosphate oxidase-related, FMN-binding
  COG456 (RimI), PF00583 (PFL_6150): GCN5-related N-acetyltransferase (GNAT) domain
  COG1670 (RimL), PF00583 (PFL_6151): GCN5-related N-acetyltransferase (GNAT) domain
